The Octameric Exocyst (Exocyst) Family (TC 1.F.2)
=================================================

Transporter Classification Database family. Class 1: Channels/Pores; subclass 1.F: Vesicle Fusion Pores. 3 transport systems.

1.F.2.1.1  Yeast 8 subunit exocyst complex involved in tethering before membrane fusion between vesicles and the plasma membrane (Zárský et al. 2013). Subunits include Sec3, 1336 aas, Sec5, 971 aas, Sec6, 805 aas, Sec8, 1065 aas, Sec10, 871 aas, Sec15, 910 aas, Exo70, 623 aas and Exo84, 753 aas. Exosomes can function as nano-shuttles bearing, for example, therapeutic biomolecules (Masjedi et al. 2024).
Example: The exosome complex of Saccharomyces cerevisiae
Substrates: molecule
Proteins: SEC3 (P33332) - Exocyst complex component SEC3 - Saccharomyces cerevisiae (strain ATCC 204508 / S288c) (Baker's yeast) - 1 TMS; SEC5 (P89102) - Exocyst complex component SEC5 - Saccharomyces cerevisiae (strain ATCC 204508 / S288c) (Baker's yeast); SEC6 (P32844) - Exocyst complex component SEC6 - Saccharomyces cerevisiae (strain ATCC 204508 / S288c) (Baker's yeast) - Cytoplasm; SEC8 (P32855) - Exocyst complex component SEC8 - Saccharomyces cerevisiae (strain ATCC 204508 / S288c) (Baker's yeast); SEC10 (Q06245) - Exocyst complex component SEC10 - Saccharomyces cerevisiae (strain ATCC 204508 / S288c) (Baker's yeast); SEC15 (P22224) - Exocyst complex component SEC15 - Saccharomyces cerevisiae (strain ATCC 204508 / S288c) (Baker's yeast); EXO70 (P19658) - Exocyst complex component EXO70 - Saccharomyces cerevisiae (strain ATCC 204508 / S288c) (Baker's yeast) - Cytoplasmic vesicle; EXO84 (P38261) - Exocyst complex component EXO84 - Saccharomyces cerevisiae (strain ATCC 204508 / S288c) (Baker's yeast)
Structures: 2B1E, 2B7M, 2PFV, 5YFP, 6VKL, 2FJI, 3A58, 3HIE, 5LG4, 5M4Y, 2D2S

1.F.2.1.2  Human octameric exocyst complex consisting of Exo1, 2, 3, 4, 5, 6, 7, and 8. These subunits are of 894, 924, 756, 974, 708, 804, 735, and 725 aas, resepctively (Wu and Guo 2015).
Example: Exocyst complex of Homo sapiens
Substrates: molecule
Proteins: EXOC1 (Q9NV70) - Exocyst complex component 1 - Homo sapiens (Human); EXOC2 (Q96KP1) - Exocyst complex component 2 - Homo sapiens (Human); EXOC3 (O60645) - Exocyst complex component 3 - Homo sapiens (Human); EXOC4 (Q96A65) - Exocyst complex component 4 - Homo sapiens (Human); EXOC5 (O00471) - Exocyst complex component 5 - Homo sapiens (Human); EXOC6 (Q8TAG9) - Exocyst complex component 6 - Homo sapiens (Human); EXOC7 (Q9UPT5) - Exocyst complex component 7 - Homo sapiens (Human) - 1 TMS; EXOC8 (Q8IYI6) - Exocyst complex component 8 - Homo sapiens (Human) - 3 TMS

1.F.2.1.3  Octameric Exocyst complex consisting of Sec3A (887 aas), Sec5A (1090 aas), Sec6 (752 aas), Sec8 (1053 aas), Sec10 (825 aas), Sec15 (790 aas), Exo70A (638 aas) and Exo84A (754 aas) (Zhang et al. 2010).
Example: Exocyst complex of 8 subunits of Arabidopsis thaliana
Substrates: molecule
Proteins: SEC3A (Q9SX85) - Exocyst complex component SEC3A - Arabidopsis thaliana (Mouse-ear cress) - 1 TMS - Cytoplasm; SEC5A (Q8S3U9) - Exocyst complex component SEC5A - Arabidopsis thaliana (Mouse-ear cress) - 1 TMS - Cytoplasm; SEC6 (Q94AI6) - Exocyst complex component SEC6 - Arabidopsis thaliana (Mouse-ear cress) - Cytoplasm; SEC8 (Q93YU5) - Exocyst complex component SEC8 - Arabidopsis thaliana (Mouse-ear cress) - 1 TMS; SEC10a (Q8RVQ5) - Exocyst complex component SEC10a - Arabidopsis thaliana (Mouse-ear cress); SEC15A (Q9LXX6) - Exocyst complex component SEC15A - Arabidopsis thaliana (Mouse-ear cress); EXO70A1 (Q9LZD3) - Exocyst complex component EXO70A1 - Arabidopsis thaliana (Mouse-ear cress) - 1 TMS; EXO84A (F4I4B6) - Exocyst complex component EXO84A - Arabidopsis thaliana (Mouse-ear cress) - 2 TMS
Structures: 4RL5